HJV: pathway-derived functional interactions
Reactome functional interaction network. Organism: Homo sapiens.

- HJV acts on [activation] SMAD5, SMAD9, TAB1, TAB2.
- HJV acts on and is inhibited (-) by [activation, inhibition] MAP3K7, SMAD6.
- HJV is functionally linked, without direction, to [same complex, shared input] BMP2, BMP4, BMPR1A, BMPR1B, BMPR2, FST, NEO1, PPP1CA, PPP1R15A, SMAD7, SMURF1, XIAP, ZFYVE16.
- HJV is functionally linked, without direction, to [shared input] AHSG, BAMBI, CER1, CHRD, CHRDL1, GREM1, NOG, SMAD1, SOSTDC1.